Organism: Saccharomyces cerevisiae S288C
Source: Gene Ontology annotations (SGD)

Activated targets (2):
- ARR3 (S000006405), Arr3p: target of positive regulation of transcription by RNA polymerase II, mutant phenotype, PMID 11527213; target of positive regulation of transcription by RNA polymerase II, mutant phenotype, PMID 14978214; target of positive regulation of transcription by RNA polymerase II, mutant phenotype, PMID 18593383
- ARR2 (S000006404), Arr2p: target of positive regulation of transcription by RNA polymerase II, mutant phenotype, PMID 14978214; target of positive regulation of transcription by RNA polymerase II, mutant phenotype, PMID 18593383

Regulon: ARR1 regulon
Regulator gene: S000006403, Arr1p
